1-acyl-sn-glycerol 3-phosphate(2-) (Homo sapiens): relations recorded in Recon X
The pairs below are inferred automatically from reactions and complexes. Any citations are for those, not for the pair itself.

1-acyl-sn-glycerol 3-phosphate(2-) is produced from 1-acylglycerone 3-phosphate(2-) [PMID 7669785].
1-acyl-sn-glycerol 3-phosphate(2-) is used to produce 1-acylglycerone 3-phosphate(2-) [PMID 7669785].